CAMSAP3-regulated different distribution of microtubules as well as endosome-lysosomes in osimertinib-sensitive and -resistant NSCLC cells
Cytoskeletal remodeling via CAMSAP3 downregulation drives resistance to osimertinib in NSCLC cells. Fei Yang, et al. Cell Death Dis. 2026 Dec;17(1). PMC12830379, F7

CAMSAP3 knockdown in osimertinib-sensitive cells resulted in a significant increase in the proportion of non-centrosomal microtubules, which in turn altered the internalization/degradation pathway of EGFR/pEGFR, preventing them from recycling to the cytoplasmic membrane. This is similar to what happens in osimertinib-resistant cells

Possible Homo sapiens genes, matched automatically to the figure's text: CAMSAP3, EEA1, LAMP1, RAB11A
